A biosynthetic gene cluster
Organism: [Nectria] haematococca mpVI 77-13-4 (NCBI taxon 660122)
Biosynthetic class: NRPS, Type I
Locus: NW_003315863.1, positions 476075-504188
Annotation: completeness unknown, quality questionable.

Genes, in cluster order
NECHADRAFT_83147 (XP_003044436.1; 518 aa, + strand): uncharacterized protein. predicted role: transport
NECHADRAFT_45775 (XP_003044552.1; 413 aa, - strand): uncharacterized protein
NECHADRAFT_45893 (XP_003044553.1; 261 aa, - strand): uncharacterized protein. predicted role: biosynthetic, additional; domain order PKS_KR
NhNPS5 (NECHADRAFT_106280, XP_003044554.1; 5911 aa, - strand): uncharacterized protein. predicted role: biosynthetic; domain order AMP-binding - PCP - Condensation_DCL - AMP-binding - PP-binding - Condensation_DCL - AMP-binding - PCP - Condensation_DCL - AMP-binding - PP-binding - Condensation_LCL - AMP-binding - PCP - Condensation_DCL
NECHADRAFT_45914 (XP_003044437.1; 370 aa, + strand): uncharacterized protein. predicted role: biosynthetic, additional

Assembly line
Modules named Unk have no recorded position, so they may be out of order or listed twice.
Module Unk01 on NhNPS5 (NRPS type1): adenylation selecting phenylalanine, leucine [Structure-based inference; Knock-out studies]
Module Unk02 on NhNPS5 (NRPS type1): adenylation selecting leucine, phenylalanine [Structure-based inference; Knock-out studies]
Module Unk03 on NhNPS5 (NRPS type1): adenylation selecting 2S-hydroxyisocaproic acid [Structure-based inference; Knock-out studies]
Module Unk04 on NhNPS5 (NRPS type1): adenylation selecting valine, leucine [Structure-based inference; Knock-out studies]
Module Unk05 on NhNPS5 (NRPS type1): adenylation selecting leucine, valine [Structure-based inference; Knock-out studies]

References: PMID 26936154

This cluster makes sansalvamide (MIBiG BGC0001768).

Compounds
sansalvamide: C32H50N4O6, 586.3730 Da; SMILES CC(C)C[C@@H]1NC(=O)[C@@H](NC(=O)[C@H](CC(C)C)OC(=O)[C@H](CC(C)C)NC(=O)[C@H](CC2=CC=CC=C2)NC1=O)C(C)C; database ids npatlas:NPA019256